Candidate Homo sapiens genes, from OCR of the figure and alias matching: ALKBH1

Caption: The proposed biosynthesis pathway of succinoyl trehalose lipids from alkanes. There are three general phases in STL production from alkanes. The alkane metabolism phase requires AlkB as the initial enzyme, and Fda works as a gluconeogenesis enzyme for trehalose backbone synthesis. In the final step of STL biosynthesis, TlsA transfers acyl groups to trehalose or its derivatives. TCA, tricarboxylic acid.
Paper: Analysis of Genes for Succinoyl Trehalose Lipid Production and Increasing Production in Rhodococcus sp. Strain SD-74. Tomohiro Inaba, et al. Appl Environ Microbiol. 2013 Nov;79(22):7082-7090. PMC3811520, Fig 7
Pathway figure: The proposed biosynthesis pathway of succinoyl trehalose lipids from alkanes
